Signed pathway graph from Reactome. Organism: Homo sapiens.

Editosome for C to U editing activates or gives rise to (+) C to U edited ApoB RNA:Editosome complex; NH3
H2O activates or gives rise to (+) C to U edited ApoB RNA:Editosome complex; NH3
APOBEC1 activates or gives rise to (+) NH3

Genes (1): APOBEC1

Pathway: mRNA Editing: C to U Conversion